Equation: nicotinate + NADP(+) = NAADP(+) + nicotinamide
Participants:
- nicotinate: CHEBI:32544; formula C6H4NO2, charge -1; SMILES O=C([O-])c1cccnc1
- NADP(+) [NADP(3−)]: CHEBI:58349; formula C21H25N7O17P3, charge -3; SMILES NC(=O)c1ccc[n+]([C@@H]2O[C@H](COP(=O)([O-])OP(=O)([O-])OC[C@H]3O[C@@H](n4cnc5c(N)ncnc54)[C@H](OP(=O)([O-])[O-])[C@@H]3O)[C@@H](O)[C@H]2O)c1
- NAADP(+) [nicotinate-adenine dinucleotide phosphate(4−)]: CHEBI:75967; formula C21H23N6O18P3, charge -4; SMILES Nc1ncnc2c1ncn2[C@@H]1O[C@H](COP(=O)([O-])OP(=O)([O-])OC[C@H]2O[C@@H]([n+]3cccc(C(=O)[O-])c3)[C@H](O)[C@@H]2O)[C@@H](O)[C@H]1OP(=O)([O-])[O-]
- nicotinamide: CHEBI:17154; formula C6H6N2O, charge 0; SMILES NC(=O)c1cccnc1
Reaction SMILES (left to right): O=C([O-])C1=CC=CN=C1.NC(=O)C1=CC=C[N+]([C@@H]2O[C@H](COP(=O)([O-])OP(=O)([O-])OC[C@H]3O[C@@H](N4C=NC5=C4N=CN=C5N)[C@H](OP(=O)([O-])[O-])[C@@H]3O)[C@@H](O)[C@H]2O)=C1>>NC1=NC=NC2=C1N=CN2[C@@H]1O[C@H](COP(=O)([O-])OP(=O)([O-])OC[C@H]2O[C@@H]([N+]3=CC(C(=O)[O-])=CC=C3)[C@H](O)[C@@H]2O)[C@@H](O)[C@H]1OP(=O)([O-])[O-].NC(=O)C1=CC=CN=C1
Status: approved, chemically balanced.

Enzymes curated in Swiss-Prot (7 proteins, 7 organisms):
- Aplysia californica (California sea hare): (P29241; experimental; PMID:16690024)
- Mus musculus (Mouse): Cd38 (P56528; experimental; PMID:11829748)
- Rattus norvegicus (Rat): Cd38 (Q64244; experimental; PMID:11829748)
- Aplysia kurodai (Kuroda's sea hare): (Q27312; by similarity)
- Homo sapiens (Human): CD38 (P28907; physiological direction left-to-right; curator inference; PMID:16690024)
- Macaca fascicularis (Crab-eating macaque) (Cynomolgus monkey): CD38 (Q5VAN0; by similarity)
- Oryctolagus cuniculus (Rabbit): CD38 (Q9MZ03; by similarity)

Literature: PMID:16690024, PMID:11829748

Enzyme classification: EC 2.4.99.20, 2'-phospho-ADP-ribosyl cyclase/2'-phospho-cyclic-ADP-ribose transferase
Cross-references: MetaCyc RXN-13972; KEGG R00119
Comment: Multi-step reaction: RHEA:38603 and RHEA:38607
Rhea entry RHEA:38599.
